Pathway figure: Mutations in CHMP2B in Lower Motor Neuron Predominant Amyotrophic Lateral Sclerosis (ALS)
Paper: Mutations in CHMP2B in Lower Motor Neuron Predominant Amyotrophic Lateral Sclerosis (ALS). Laura E. Cox, et al. PLoS One. 2010;5(3):e9872. PMC2844426, Figure 4
Text mining of the figure suggests these Homo sapiens genes: GRB2, NF1, RAF1, PTPN5, MKNK2

Caption: There are two main pathways through which MAP kinases signal: the classical MAPK pathway and the p38 MAP kinase pathway. In the classical signalling pathway, ligand binding results in receptor activation, which in turns leads to the activation of GRB2 and SOS. SOS catalyses the substitution of GDP for GTP on RAS (⇓), which then activates RAF1 (⇓). RAF1 subsequently phosphorylates MEK1/2, which in turn activate ERK1 and ERK2 (⇓). The ERK proteins activate MKNK2 (⇓), which is directly responsible for activation of proteins required for translation initiation. Downregulation of multiple core signalling components in combination with upregulation of the inhibitors, NF1 and PTPN5 predicts inability of the cell's basal response to growth factors. The p38 MAPK pathway is a signalling cascade that is distinct, but not exclusive from the classical MAPK signalling pathway. As with the classical MAPK pathway, multiple elements of the pathway are downregulated: TAK1(⇓), p38 (⇓), MK2 (⇓) and HSP27 (⇓) which may result in a decrease in mRNA stability and the cell's anti-apoptotic response. (PM = plasma membrane)
